Pathway: IMP biosynthesis via de novo pathway
Organism: Haemophilus influenzae (strain 86-028NP)

Class: Purine metabolism

Sub-pathway: 5-amino-1-(5-phospho-D-ribosyl)imidazole from N(2)-formyl-N(1)-(5-phospho-D-ribosyl)glycinamide
Step 1 of 2: Phosphoribosylformylglycinamidine synthase, gene purL (NTHI0909), UniProt Q4QME6, EC 6.3.5.3
  N(2)-formyl-N(1)-(5-phospho-beta-D-ribosyl)glycinamide + L-glutamine + ATP + H2O = 2-formamido-N(1)-(5-O-phospho-beta-D-ribosyl)acetamidine + L-glutamate + ADP + phosphate + H(+) [RHEA:17129]
  Location: Cytoplasm
  Evidence for the pathway: by sequence model
Step 2 of 2: Phosphoribosylformylglycinamidine cyclo-ligase, gene purM (NTHI1704), UniProt Q4QKF3, EC 6.3.3.1
  2-formamido-N(1)-(5-O-phospho-beta-D-ribosyl)acetamidine + ATP = 5-amino-1-(5-phospho-beta-D-ribosyl)imidazole + ADP + phosphate + H(+) [RHEA:23032]
  Location: Cytoplasm
  Evidence for the pathway: by sequence model
